MNXR148793: UDP-alpha-D-galactose:N-acetyllactosamine 3-alpha-D-galactosyltransferase

Reaction: UDP + H(+) + alpha-D-galactosyl-(1->3)-beta-D-galactosyl-(1->4)-N-acetyl-beta-D-glucosamine = UDP-alpha-D-galactose + N-acetyllactosamine
Mass and charge balanced.
Compounds:
- UDP (MNXM1102128; chebi:58223), C9H11N2O12P2, charge -3, SMILES O=C1C=CN([C@@H]2O[C@H](COP(=O)([O-])OP(=O)([O-])[O-])[C@@H](O)[C@H]2O)C(=O)N1
- H(+) (MNXM1; mnx:PROTON), H, charge 1, SMILES [H+]
- alpha-D-galactosyl-(1->3)-beta-D-galactosyl-(1->4)-N-acetyl-beta-D-glucosamine (MNXM735633; chebi:62327), C20H35NO16, charge 0, SMILES CC(=O)N[C@@H]1[C@@H](O)[C@H](O[C@@H]2O[C@H](CO)[C@H](O)[C@H](O[C@H]3O[C@H](CO)[C@H](O)[C@H](O)[C@H]3O)[C@H]2O)[C@@H](CO)O[C@H]1O
- UDP-alpha-D-galactose (MNXM1104754; chebi:66914), C15H22N2O17P2, charge -2, SMILES O=C1C=CN([C@@H]2O[C@H](COP(=O)([O-])OP(=O)([O-])O[C@H]3O[C@H](CO)[C@H](O)[C@H](O)[C@H]3O)[C@@H](O)[C@H]2O)C(=O)N1
- N-acetyllactosamine (MNXM729847; chebi:16153), C14H25NO11, charge 0, SMILES CC(=O)N[C@@H]1[C@@H](O)[C@H](O[C@@H]2O[C@H](CO)[C@H](O)[C@H](O)[C@H]2O)[C@@H](CO)O[C@H]1O
EC numbers: 2.4.1.87 (N-acetyllactosaminide 3-alpha-galactosyltransferase)

The same reaction in each source database:
- KEGG R04531 (UDP-alpha-D-galactose:N-acetyllactosamine 3-alpha-D-galactosyltransferase): UDP-alpha-D-galactose + N-Acetyllactosamine <=> UDP + alpha-D-Galactosyl-1,3-beta-D-galactosyl-1,4-N-acetyl-D-glucosamine
- MetaCyc 2.4.1.124-RXN (N-acetyllactosamine 3-alpha-galactosyltransferase): UDP-alpha-D-galactose + N-acetyllactosamine => alpha-D-galactosyl-(1,3)-beta-D-galactosyl-(1,4)-N-acetyl-D-glucosamine + UDP + H+
- ModelSEED rxn03123 (UDPgalactose:beta-D-galactosyl-1,4-N-acetyl-D-glucosamine 3-alpha-D-galactosyltransferase; 3-alpha-D-galactosyltransferase; N-acetyllactosamine 3-alpha-galactosyltransferase; R04531; UDP-alpha-D-galactose:N-acetyllactosamine 3-alpha-D-galactosyltransferase; UDPgalactose:beta-D-galactosyl-1,4-N-acetyl-D-glucosamine): UDP-galactose + N-Acetyllactosamine = UDP + alpha-D-Galactosyl-1,3-beta-D-galactosyl-1,4-N-acetyl-D-glucosamine
- ModelSEED rxn37920 (N-acetyllactosamine 3-alpha-galactosyltransferase; 2.4.1.124-RXN.e; 3-alpha-D-galactosyltransferase; UDP-alpha-D-galactose:N-acetyllactosamine 3-alpha-D-galactosyltransferase; UDPgalactose:beta-D-galactosyl-1,4-N-acetyl-D-glucosamine; UDPgalactose:beta-D-galactosyl-1,4-N-acetyl-D-glucosamine 3-alpha-D-galactosyltransferase): UDP-galactose + N-Acetyllactosamine = UDP + alpha-D-Galactosyl-1,3-beta-D-galactosyl-1,4-N-acetyl-D-glucosamine
- ModelSEED rxn37921 (N-acetyllactosamine 3-alpha-galactosyltransferase; 2.4.1.124-RXN.g; 3-alpha-D-galactosyltransferase; UDP-alpha-D-galactose:N-acetyllactosamine 3-alpha-D-galactosyltransferase; UDPgalactose:beta-D-galactosyl-1,4-N-acetyl-D-glucosamine; UDPgalactose:beta-D-galactosyl-1,4-N-acetyl-D-glucosamine 3-alpha-D-galactosyltransferase): UDP-galactose + N-Acetyllactosamine = UDP + alpha-D-Galactosyl-1,3-beta-D-galactosyl-1,4-N-acetyl-D-glucosamine
- ModelSEED rxn42833 (N-acetyllactosamine 3-alpha-galactosyltransferase): N-Acetyllactosamine + UDP-D-galactopyranose = UDP + alpha-D-Galactosyl-1,3-beta-D-galactosyl-1,4-N-acetyl-D-glucosamine
